# dapB

Organism: Escherichia coli K-12 MG1655
Source: RegulonDB 14.5
Location: 28374-29195, forward strand
Promoter sequences: the transcription start is the capital letter

Genes in order:
1. dapB (b0031): 4-hydroxy-tetrahydrodipicolinate reductase

Transcription units:
- dapB, from promoter dapBp2 (sigma70), start -86 from dapB, sequence tgcagtcattcatcgactcatgcctttcactgatatccctccctgtttatcattaatttcTaattatcagcgtttttggct; ends at a mapped terminator. Weak evidence, PMID 6094578.
- dapB, from promoter dapBp1 (sigma70), start -31 from dapB, sequence atttctaattatcagcgtttttggctggcggcgtagcgatgcgctggttactctgaaaacGgtctatgcaaattaacaaaa; activated by ArgP; ends at a mapped terminator. Weak evidence, PMID 6094578.
